Causal activity model. Organism: Danio rerio.

1. activity of csf1ra [mutant phenotype: PMID 33725575]
   is causally upstream of or within regulation of xanthophore differentiation [mutant phenotype: PMID 33725575]
2. activity of csf1ra [mutant phenotype: PMID 33725575]
   is causally upstream of or within swimming behavior [mutant phenotype: PMID 33725575]
3. activity of csf1ra [mutant phenotype: PMID 33725575]
   is causally upstream of or within lipid metabolic process [mutant phenotype: PMID 33725575]

Gene products: csf1ra

Model: Regulation of xanthophore differentiation enabled by csf1ra Drer